Effect of Host Genetic Variation on the Pharmacokinetics and Clinical Response of Non-nucleoside Reverse Transcriptase Inhibitors
Effect of Host Genetic Variation on the Pharmacokinetics and Clinical Response of Non-nucleoside Reverse Transcriptase Inhibitors. Akihiko Saitoh, et al. Futur HIV Ther. ;2(1):69-81. PMC3010754, F2

CYP: Cytochrome P450. Larger arrows represent major pathway and smaller arrows represent minor pathway [, ].

Candidate Homo sapiens genes, from OCR of the figure and alias matching: CYP3A4, CYP3A5, CYP2D6, CYP2B6
